Type: synthetic organic

Targets:
- A1 receptor [Adora1] (antagonist, selective; pKi 6.4; rat; PMID 12517430)
- A1 receptor [ADORA1] (antagonist, selective; pKi 5.8; human; PMID 12517430)
- A2A receptor [ADORA2A] (antagonist, selective; pKi 5.9; human; PMID 12517430)
- A2A receptor [Adora2a] (antagonist, selective; pKi 5.7; rat; PMID 12517430)
- A2B receptor [Adora2b] (antagonist, selective; pKi 5.7; mouse; PMID 12139454)
- A3 receptor [ADORA3] (antagonist, selective; pKd 8.3; human; PMID 11814828)
- A3 receptor [ADORA3] (antagonist, selective; pKi 8.6; human; PMID 12517430)

Ligand: PSB-11